Pathway: hydrogen sulfide biosynthesis
Organism: Escherichia coli O139:H28 (strain E24377A / ETEC)

Class: Sulfur metabolism

Sub-pathway: sulfite from sulfate
Step 1 of 3: Sulfate adenylyltransferase subunit 2, gene cysD (EcE24377A_3053), UniProt A7ZQJ6, EC 2.7.7.4
  sulfate + ATP + H(+) = adenosine 5'-phosphosulfate + diphosphate [RHEA:18133]
  Function: With CysN forms the ATP sulfurylase (ATPS) that catalyzes the adenylation of sulfate producing adenosine 5'-phosphosulfate (APS) and diphosphate, the first enzymatic step in sulfur assimilation pathway. APS synthesis involves the formation of a high-energy phosphoric-sulfuric acid anhydride bond driven by GTP hydrolysis by CysN coupled to ATP hydrolysis by CysD.
  Evidence for the pathway: by sequence model
Step 1 of 3: Sulfate adenylyltransferase subunit 1, gene cysN (EcE24377A_3052), UniProt A7ZQJ5, EC 2.7.7.4
  sulfate + ATP + H(+) = adenosine 5'-phosphosulfate + diphosphate [RHEA:18133]
  Evidence for the pathway: by sequence model
Step 2 of 3: Adenylyl-sulfate kinase, gene cysC (EcE24377A_3051), UniProt A7ZQJ4, EC 2.7.1.25
  adenosine 5'-phosphosulfate + ATP = 3'-phosphoadenylyl sulfate + ADP + H(+) [RHEA:24152]
  Function: Catalyzes the synthesis of activated sulfate.
  Evidence for the pathway: by sequence model
Step 3 of 3: Phosphoadenosine 5'-phosphosulfate reductase, gene cysH (EcE24377A_3064), UniProt A7ZQK5, EC 1.8.4.8
  [thioredoxin]-disulfide + sulfite + adenosine 3',5'-bisphosphate + 2 H(+) = [thioredoxin]-dithiol + 3'-phosphoadenylyl sulfate [RHEA:11724]
  Location: Cytoplasm
  Evidence for the pathway: by sequence model

Sub-pathway: hydrogen sulfide from sulfite (NADPH route)
Step 1 of 1: Sulfite reductase [NADPH] hemoprotein beta-component, gene cysI (EcE24377A_3065), UniProt A7ZQK6, EC 1.8.1.2
  hydrogen sulfide + 3 NADP(+) + 3 H2O = sulfite + 3 NADPH + 4 H(+) [RHEA:13801]
  Cofactors: siroheme, [4Fe-4S] cluster
  Function: Component of the sulfite reductase complex that catalyzes the 6-electron reduction of sulfite to sulfide. This is one of several activities required for the biosynthesis of L-cysteine from sulfate.
  Evidence for the pathway: by sequence model
Step 1 of 1: Sulfite reductase [NADPH] flavoprotein alpha-component, gene cysJ (EcE24377A_3066), UniProt A7ZQK7, EC 1.8.1.2
  hydrogen sulfide + 3 NADP(+) + 3 H2O = sulfite + 3 NADPH + 4 H(+) [RHEA:13801]
  Cofactors: FAD, FMN
  Function: Component of the sulfite reductase complex that catalyzes the 6-electron reduction of sulfite to sulfide. This is one of several activities required for the biosynthesis of L-cysteine from sulfate. The flavoprotein component catalyzes the electron flow from NADPH -> FAD -> FMN to the hemoprotein component.
  Evidence for the pathway: by sequence model
